iECO103_1326: Oxidative Phosphorylation
Organism: Escherichia coli O103:H2 str. 12009
49 reactions and 89 genes.

1. ATP synthase (four protons for one ATP) (periplasm) (ATPS4rpp), EC 3.6.3.14
   ADP [cytosol] + 4 H+ [periplasm] + Phosphate [cytosol] <=> ATP [cytosol] + H2O [cytosol] + 3 H+ [cytosol]
   Genes: ((atpF [ECO103_4422] and atpE [ECO103_4421] and atpB [ECO103_4420]) and (atpC [ECO103_4427] and atpD [ECO103_4426] and atpG [ECO103_4425] and atpA [ECO103_4424] and atpH [ECO103_4423]) and atpI [ECO103_4419]) or ((atpF [ECO103_4422] and atpE [ECO103_4421] and atpB [ECO103_4420]) and (atpC [ECO103_4427] and atpD [ECO103_4426] and atpG [ECO103_4425] and atpA [ECO103_4424] and atpH [ECO103_4423]))
   MetaNetX MNXR96136

2. Gamma-butyrobetainyl-CoA: carnitine CoA transferase (CRNBTCT), EC 2.8.3.21
   Gamma-butyrobetainyl-CoA + L-Carnitine <=> L-Carnitinyl-CoA + Gamma-butyrobetaine  (cytosol)
   Genes: caiB [ECO103_0040]
   Rhea 28420, 28418; KEGG R10644; MetaNetX MNXR96894

3. Carnitine-CoA racemase (CRNCAR), EC 5.1.1
   L-Carnitinyl-CoA <=> D-carnitinyl-CoA  (cytosol)
   Genes: caiD [ECO103_0038]
   Rhea 30541, 30542; MetaNetX MNXR96896

4. Crotonobetainyl-CoA: carnitine CoA transferase (CRNCBCT), EC 2.8.3.21
   L-Carnitine + Crotonobetainyl-CoA <=> L-Carnitinyl-CoA + Crotonobetaine  (cytosol)
   Genes: caiB [ECO103_0040]
   Rhea 28527, 28529; KEGG R10643; MetaNetX MNXR96899

5. Carnityl-CoA dehydratse (CRNCDH), EC 4.2.1.149
   L-Carnitinyl-CoA <=> Crotonobetainyl-CoA + H2O  (cytosol)
   Genes: caiD [ECO103_0038]
   Rhea 28339, 28341; KEGG R10675; MetaNetX MNXR96900

6. Crotonobetaine-CoA Ligase (CTBTCAL2)
   ATP + Coenzyme A + Crotonobetaine => ADP + Crotonobetainyl-CoA + Phosphate  (cytosol)
   Genes: caiC [ECO103_0039]
   Rhea 30081, 30079; MetaNetX MNXR96937

7. Carnitine-CoA Ligase (CRNCAL2)
   ATP + Coenzyme A + L-Carnitine => ADP + L-Carnitinyl-CoA + Phosphate  (cytosol)
   Genes: caiC [ECO103_0039]
   MetaNetX MNXR96895

8. D-Carnitine-CoA Ligase (CRNDCAL2)
   ATP + Coenzyme A + D-Carnitine => ADP + D-carnitinyl-CoA + Phosphate  (cytosol)
   Genes: caiC [ECO103_0039]
   Rhea 30544, 30543; MetaNetX MNXR96901

9. Cytochrome oxidase bd (ubiquinol-8: 2 protons) (periplasm) (CYTBDpp)
   2 H+ [cytosol] + 0.5 O2 [cytosol] + Ubiquinol-8 [cytosol] => H2O [cytosol] + 2 H+ [periplasm] + Ubiquinone-8 [cytosol]
   Genes: appC [ECO103_1023] and appB [ECO103_1024]
   MetaNetX MNXR97031

10. Cytochrome oxidase bo3 (ubiquinol-8: 4 protons) (periplasm) (CYTBO3_4pp)
   4 H+ [cytosol] + 0.5 O2 [cytosol] + Ubiquinol-8 [cytosol] => H2O [cytosol] + 4 H+ [periplasm] + Ubiquinone-8 [cytosol]
   Genes: cyoD [ECO103_0406] and cyoC [ECO103_0407] and cyoB [ECO103_0408] and cyoA [ECO103_0409]
   MetaNetX MNXR97036

11. Formate dehydrogenase (quinone-8) (periplasm) (FDH4pp)
   Formate [periplasm] + 2 H+ [cytosol] + Ubiquinone-8 [cytosol] => CO2 [periplasm] + H+ [periplasm] + Ubiquinol-8 [cytosol]
   Genes: (fdoI [ECO103_4635] and fdoH [ECO103_4634] and fdnG [ECO103_1603]) or (fdnG [ECO103_1603] and fdnH [ECO103_1604] and fdnI [ECO103_1605])
   Rhea 29077, 29075; MetaNetX MNXR99478

12. Glycerol-3-phosphate dehydrogenase (ubiquinone-8) (G3PD5)
   Glycerol 3-phosphate + Ubiquinone-8 => Dihydroxyacetone phosphate + Ubiquinol-8  (cytosol)
   Genes: (glpA [ECO103_2710] and glpB [ECO103_2711] and glpC [ECO103_2712]) or glpD [ECO103_4144]
   Rhea 28753, 28752; MetaNetX MNXR99880

13. Glucose dehydrogenase (ubiquinone-8 as acceptor) (periplasm) (GLCDpp)
   D-Glucose [periplasm] + H2O [periplasm] + Ubiquinone-8 [cytosol] => D-Gluconate [periplasm] + H+ [periplasm] + Ubiquinol-8 [cytosol]
   Genes: gcd [ECO103_0124] or yliI [ECO103_0881]
   MetaNetX MNXR100177

14. Hydrogenase (ubiquinone-8: 2 protons) (periplasm) (HYD1pp)
   Hydrogen [cytosol] + 2 H+ [cytosol] + Ubiquinone-8 [cytosol] => 2 H+ [periplasm] + Ubiquinol-8 [cytosol]
   Genes: (hyaA [ECO103_1017] and hyaB [ECO103_1018] and hyaC [ECO103_1019]) or (hybC [ECO103_3679] and hybB [ECO103_3680] and hybA [ECO103_3681] and hybO [ECO103_3682]) or (hycG [ECO103_3257] and hycF [ECO103_3258] and hyfG [ECO103_3002] and hycD [ECO103_3260] and hycC [ECO103_3261] and hycB [ECO103_3262])
   Rhea 29062, 29061; MetaNetX MNXR100753

15. L-Lactate dehydrogenase (ubiquinone) (L_LACD2), EC 1.1.2.3
   L-Lactate + Ubiquinone-8 => Pyruvate + Ubiquinol-8  (cytosol)
   Genes: lldD [ECO103_4574] or (ykgE [ECO103_0282] and ykgF [ECO103_0283] and ykgG [ECO103_0284])
   MetaNetX MNXR101273

16. Pyruvate oxidase (POX)
   H2O + Pyruvate + Ubiquinone-8 => Acetate + CO2 + Ubiquinol-8  (cytosol)
   Genes: poxB [ECO103_0915]
   Rhea 29168, 29170; MetaNetX MNXR103067

17. D-lactate dehydrogenase (LDH_D2)
   D-Lactate + Ubiquinone-8 => Pyruvate + Ubiquinol-8  (cytosol)
   Genes: dld [ECO103_2609]
   Rhea 29081, 29080; MetaNetX MNXR101039

18. NADH dehydrogenase (ubiquinone-8 & 3 protons) (periplasm) (NADH16pp), EC 1.6.5.3
   4 H+ [cytosol] + Nicotinamide adenine dinucleotide - reduced [cytosol] + Ubiquinone-8 [cytosol] => 3 H+ [periplasm] + Nicotinamide adenine dinucleotide [cytosol] + Ubiquinol-8 [cytosol]
   Genes: nuoN [ECO103_2740] and nuoM [ECO103_2741] and nuoL [ECO103_2742] and nuoK [ECO103_2743] and nuoJ [ECO103_2744] and nuoI [ECO103_2745] and nuoH [ECO103_2746] and nuoG [ECO103_2747] and nuoF [ECO103_2748] and nuoE [ECO103_2749] and nuoC [ECO103_2750] and nuoB [ECO103_2751] and nuoA [ECO103_2752]
   MetaNetX MNXR101864

19. NADH dehydrogenase (ubiquinone-8 ) (NADH5)
   H+ + Nicotinamide adenine dinucleotide - reduced + Ubiquinone-8 => Nicotinamide adenine dinucleotide + Ubiquinol-8  (cytosol)
   Genes: ndh [ECO103_1154]
   Rhea 29109, 29107; MetaNetX MNXR101872

20. NADPH Quinone Reductase (Ubiquinone-8) (NADPHQR2)
   H+ + Nicotinamide adenine dinucleotide phosphate - reduced + Ubiquinone-8 => Nicotinamide adenine dinucleotide phosphate + Ubiquinol-8  (cytosol)
   Genes: mdaB [ECO103_3706]
   Rhea 29114, 29112; MetaNetX MNXR101891

21. NAD transhydrogenase (NADTRHD), EC 1.6.1.3, 1.6.1.2, 1.6.1.1
   Nicotinamide adenine dinucleotide + Nicotinamide adenine dinucleotide phosphate - reduced => Nicotinamide adenine dinucleotide - reduced + Nicotinamide adenine dinucleotide phosphate  (cytosol)
   Genes: sthA [ECO103_4720] or (pntB [ECO103_1742] and pntA [ECO103_1743])
   Rhea 11692, 11695; KEGG R00112; MetaNetX MNXR101898

22. Nitrate reductase (Ubiquinol-8) (periplasm) (NO3R1pp)
   2 H+ [cytosol] + Nitrate [cytosol] + Ubiquinol-8 [cytosol] => H2O [cytosol] + 2 H+ [periplasm] + Nitrite [cytosol] + Ubiquinone-8 [cytosol]
   Genes: (narV [ECO103_1595] and narW [ECO103_1596] and narH [ECO103_1330] and narG [ECO103_1329]) or (narG [ECO103_1329] and narH [ECO103_1330] and narJ [ECO103_1331] and narI [ECO103_1332])
   Rhea 29149, 29148; MetaNetX MNXR101986

23. Nitrite Reductase (NADH) (NTRIR2x), EC 1.7.1.4, 1.7.1.15
   5 H+ + 3 Nicotinamide adenine dinucleotide - reduced + Nitrite => 2 H2O + 3 Nicotinamide adenine dinucleotide + Ammonium  (cytosol)
   Genes: nirB [ECO103_4084] and nirD [ECO103_4085]
   Rhea 24629, 24628; KEGG R00787; MetaNetX MNXR102062

24. Quinol monooxygenase (Ubiquinol-8) (QMO2)
   2 O2 + Ubiquinol-8 => 2 H+ + 2 Superoxide anion + Ubiquinone-8  (cytosol)
   Genes: ygiN [ECO103_3707]
   Rhea 29176, 29178; MetaNetX MNXR103392

25. Polyphosphate kinase (PPK2)
   ATP + Diphosphate <=> ADP + Inorganic triphosphate  (cytosol)
   Genes: ppk [ECO103_3018]

26. Succinate dehydrogenase (irreversible) (SUCDi)
   Ubiquinone-8 + Succinate => Fumarate + Ubiquinol-8  (cytosol)
   Genes: sdhC [ECO103_0715] and sdhD [ECO103_0716] and sdhA [ECO103_0717] and sdhB [ECO103_0718]
   Rhea 29190, 29189; MetaNetX MNXR99641

27. Polyphosphate kinase (PPK)
   ATP + Phosphate <=> ADP + Diphosphate  (cytosol)
   Genes: ppk [ECO103_3018]

28. Thioredoxin reductase (NADPH) (TRDR), EC 1.8.1.9, 1.6.4.5
   H+ + Nicotinamide adenine dinucleotide phosphate - reduced + Oxidized thioredoxin => Nicotinamide adenine dinucleotide phosphate + Reduced thioredoxin  (cytosol)
   Genes: (trxA [ECO103_4384] and trxB [ECO103_0931]) or (trxB [ECO103_0931] and trxC [ECO103_3161])
   KEGG R02016; MetaNetX MNXR104766

29. NAD(P) transhydrogenase (periplasm) (THD2pp), EC 1.6.1.1
   2 H+ [periplasm] + Nicotinamide adenine dinucleotide - reduced [cytosol] + Nicotinamide adenine dinucleotide phosphate [cytosol] => 2 H+ [cytosol] + Nicotinamide adenine dinucleotide [cytosol] + Nicotinamide adenine dinucleotide phosphate - reduced [cytosol]
   Genes: pntB [ECO103_1742] and pntA [ECO103_1743]
   MetaNetX MNXR104805

30. Cytochrome oxidase bd (menaquinol-8: 2 protons) (periplasm) (CYTBD2pp)
   2 H+ [cytosol] + Menaquinol 8 [cytosol] + 0.5 O2 [cytosol] => H2O [cytosol] + 2 H+ [periplasm] + Menaquinone 8 [cytosol]
   Genes: appC [ECO103_1023] and appB [ECO103_1024]
   MetaNetX MNXR97032

31. Formate Dehydrogenase (menaquinone-8) (periplasm) (FDH5pp)
   Formate [periplasm] + 2 H+ [cytosol] + Menaquinone 8 [cytosol] => CO2 [periplasm] + H+ [periplasm] + Menaquinol 8 [cytosol]
   Genes: (fdnG [ECO103_1603] and fdnH [ECO103_1604] and fdnI [ECO103_1605]) or (fdoI [ECO103_4635] and fdoH [ECO103_4634] and fdnG [ECO103_1603])
   MetaNetX MNXR99480

32. Dimethyl sulfoxide reductase (Menaquinol 8) (DMSOR1)
   Dimethyl sulfoxide + Menaquinol 8 => Dimethyl sulfide + H2O + Menaquinone 8  (cytosol)
   Genes: ynfE [ECO103_1726] and ynfF [ECO103_1727] and ynfG [ECO103_1728] and ynfH [ECO103_1729]
   Rhea 29206, 29203; MetaNetX MNXR97529

33. Glycerol-3-phosphate dehydrogenase (menaquinone-8) (G3PD6)
   Glycerol 3-phosphate + Menaquinone 8 => Dihydroxyacetone phosphate + Menaquinol 8  (cytosol)
   Genes: glpA [ECO103_2710] and glpB [ECO103_2711] and glpC [ECO103_2712]
   Rhea 29223, 29226; MetaNetX MNXR99881

34. Nitrate reductase (Menaquinol-8) (periplasm) (NO3R2pp)
   2 H+ [cytosol] + Menaquinol 8 [cytosol] + Nitrate [cytosol] => H2O [cytosol] + 2 H+ [periplasm] + Menaquinone 8 [cytosol] + Nitrite [cytosol]
   Genes: (narV [ECO103_1595] and narW [ECO103_1596] and narH [ECO103_1330] and narG [ECO103_1329]) or (narG [ECO103_1329] and narH [ECO103_1330] and narJ [ECO103_1331] and narI [ECO103_1332])
   Rhea 29141, 29142; MetaNetX MNXR101988

35. Hydrogenase (menaquinone8: 2 protons) (periplasm) (HYD2pp)
   Hydrogen [cytosol] + 2 H+ [cytosol] + Menaquinone 8 [cytosol] => 2 H+ [periplasm] + Menaquinol 8 [cytosol]
   Genes: (hyaA [ECO103_1017] and hyaB [ECO103_1018] and hyaC [ECO103_1019]) or (hybC [ECO103_3679] and hybB [ECO103_3680] and hybA [ECO103_3681] and hybO [ECO103_3682])
   Rhea 29052, 29051; MetaNetX MNXR100754

36. Quinol monooxygenase (menaquinol 8) (QMO3)
   Menaquinol 8 + 2 O2 => 2 H+ + Menaquinone 8 + 2 Superoxide anion  (cytosol)
   Genes: ygiN [ECO103_3707]
   Rhea 29186, 29184; MetaNetX MNXR103393

37. L-Lactate dehydrogenase (menaquinone) (L_LACD3), EC 1.1.2.3
   L-Lactate + Menaquinone 8 => Menaquinol 8 + Pyruvate  (cytosol)
   Genes: lldD [ECO103_4574] or (ykgE [ECO103_0282] and ykgF [ECO103_0283] and ykgG [ECO103_0284])
   MetaNetX MNXR101275

38. Trimethylamine N-oxide reductase (menaquinol 8) (TMAOR1)
   H+ + Menaquinol 8 + Trimethylamine N-oxide => H2O + Menaquinone 8 + Trimethylamine  (cytosol)
   Genes: ynfE [ECO103_1726] and ynfF [ECO103_1727] and ynfG [ECO103_1728] and ynfH [ECO103_1729]
   Rhea 29281, 29282; MetaNetX MNXR104878

39. NADH dehydrogenase (menaquinone-8 & 0 protons) (NADH10)
   H+ + Menaquinone 8 + Nicotinamide adenine dinucleotide - reduced => Menaquinol 8 + Nicotinamide adenine dinucleotide  (cytosol)
   Genes: ndh [ECO103_1154]
   Rhea 29243, 29246; MetaNetX MNXR101863

40. Trimethylamine N-oxide reductase (menaquinol 8) (periplasm) (TMAOR1pp)
   H+ [periplasm] + Menaquinol 8 [cytosol] + Trimethylamine N-oxide [periplasm] => H2O [periplasm] + Menaquinone 8 [cytosol] + Trimethylamine [periplasm]
   Genes: torC [ECO103_1041] and torA [ECO103_1042]
   MetaNetX MNXR104879

41. NADH dehydrogenase (menaquinone-8 & 3 protons) (periplasm) (NADH17pp), EC 1.6.5.3
   4 H+ [cytosol] + Menaquinone 8 [cytosol] + Nicotinamide adenine dinucleotide - reduced [cytosol] => 3 H+ [periplasm] + Menaquinol 8 [cytosol] + Nicotinamide adenine dinucleotide [cytosol]
   Genes: nuoN [ECO103_2740] and nuoM [ECO103_2741] and nuoL [ECO103_2742] and nuoK [ECO103_2743] and nuoJ [ECO103_2744] and nuoI [ECO103_2745] and nuoH [ECO103_2746] and nuoG [ECO103_2747] and nuoF [ECO103_2748] and nuoE [ECO103_2749] and nuoC [ECO103_2750] and nuoB [ECO103_2751] and nuoA [ECO103_2752]
   MetaNetX MNXR101865

42. Dimethyl sulfoxide reductase (Menaquinol 8) (periplasm) (DMSOR1pp)
   Dimethyl sulfoxide [periplasm] + Menaquinol 8 [cytosol] => Dimethyl sulfide [periplasm] + H2O [periplasm] + Menaquinone 8 [cytosol]
   MetaNetX MNXR97530

43. NADPH Quinone Reductase (Menaquinone-8) (NADPHQR3)
   H+ + Menaquinone 8 + Nicotinamide adenine dinucleotide phosphate - reduced => Menaquinol 8 + Nicotinamide adenine dinucleotide phosphate  (cytosol)
   Genes: mdaB [ECO103_3706]
   Rhea 29116, 29115; MetaNetX MNXR101892

44. Glycerol-3-phosphate dehydrogenase (demethylmenaquinone-8) (G3PD7), EC 1.1.99.5
   2-Demethylmenaquinone 8 + Glycerol 3-phosphate => 2-Demethylmenaquinol 8 + Dihydroxyacetone phosphate  (cytosol)
   Genes: glpA [ECO103_2710] and glpB [ECO103_2711] and glpC [ECO103_2712]
   MetaNetX MNXR99882

45. Trimethylamine N-oxide reductase (demethylmenaquinol 8) (periplasm) (TMAOR2pp)
   2-Demethylmenaquinol 8 [cytosol] + H+ [periplasm] + Trimethylamine N-oxide [periplasm] => 2-Demethylmenaquinone 8 [cytosol] + H2O [periplasm] + Trimethylamine [periplasm]
   Genes: torC [ECO103_1041] and torA [ECO103_1042]
   MetaNetX MNXR104881

46. Hydrogenase (Demethylmenaquinone-8: 2 protons) (periplasm) (HYD3pp), EC 1.18.99.1
   2-Demethylmenaquinone 8 [cytosol] + Hydrogen [cytosol] + 2 H+ [cytosol] => 2-Demethylmenaquinol 8 [cytosol] + 2 H+ [periplasm]
   Genes: (hyaA [ECO103_1017] and hyaB [ECO103_1018] and hyaC [ECO103_1019]) or (hybC [ECO103_3679] and hybB [ECO103_3680] and hybA [ECO103_3681] and hybO [ECO103_3682])
   MetaNetX MNXR100755

47. NADH dehydrogenase (demethylmenaquinone-8 & 3 protons) (periplasm) (NADH18pp), EC 1.6.5.3
   2-Demethylmenaquinone 8 [cytosol] + 4 H+ [cytosol] + Nicotinamide adenine dinucleotide - reduced [cytosol] => 2-Demethylmenaquinol 8 [cytosol] + 3 H+ [periplasm] + Nicotinamide adenine dinucleotide [cytosol]
   Genes: nuoN [ECO103_2740] and nuoM [ECO103_2741] and nuoL [ECO103_2742] and nuoK [ECO103_2743] and nuoJ [ECO103_2744] and nuoI [ECO103_2745] and nuoH [ECO103_2746] and nuoG [ECO103_2747] and nuoF [ECO103_2748] and nuoE [ECO103_2749] and nuoC [ECO103_2750] and nuoB [ECO103_2751] and nuoA [ECO103_2752]
   MetaNetX MNXR101866

48. NADH dehydrogenase (demethylmenaquinone-8 & 0 protons) (NADH9)
   2-Demethylmenaquinone 8 + H+ + Nicotinamide adenine dinucleotide - reduced => 2-Demethylmenaquinol 8 + Nicotinamide adenine dinucleotide  (cytosol)
   Genes: ndh [ECO103_1154]
   Rhea 30509, 30510; MetaNetX MNXR101876

49. NADPH Quinone Reductase (2-Demethylmenaquinone-8) (NADPHQR4)
   2-Demethylmenaquinone 8 + H+ + Nicotinamide adenine dinucleotide phosphate - reduced => 2-Demethylmenaquinol 8 + Nicotinamide adenine dinucleotide phosphate  (cytosol)
   Genes: mdaB [ECO103_3706]
   Rhea 30511, 30513; MetaNetX MNXR101893